Diagram shows a simplified scheme of the phosphatidylinositol 3-kinase (PI3K)/Akt/mTORmammalian target of rapamycin signaling pathway
Thoracic Complications of Precision Cancer Therapies: A Practical Guide for Radiologists in the New Era of Cancer Care. Mizuki Nishino, et al. Radiographics.  September-October 2017;37(5):1371-1387. PMC5621730, F8

Diagram shows a simplified scheme of the phosphatidylinositol 3-kinase (PI3K)/Akt/mTORmammalian target of rapamycin signaling pathway. The PI3K/Akt/mTORmammalian target of rapamycin pathway is an intracellular signaling pathway that regulates cell proliferation, survival, and angiogenesis. mTORmammalian target of rapamycin inhibitors such as everolimus and temsirolimus exert antitumor activity by inhibiting the downstream signal transduction of the pathway (). 4EBP = eukaryotic initiation factor 4E–binding protein 1, PTEN = phosphatase and tensin homolog deleted from chromosome 10, S6K1 = S6 kinase 1.
